Organism: Pseudomonas aeruginosa PAO1
Location: Outer Membrane
Specific function: protein binding

Protein: probable bacteriophage protein (PA0641)